Text mining of the figure suggests these Homo sapiens genes: PTH, SIK3, SIK2, CRTC3, JUN

Caption: (A) PTH reduces the binding of RANKL to OPG by inhibiting the secretion of OPG from osteoblasts and acting on the cAMP-PKA-CREB and PP1/PP2A-CRTC3 pathways. Therefore, it regulates osteoclast generation. Mg2+ indirectly promotes the formation of osteoclasts by inhibiting PTH production. (B) PGE2 promotes osteoclast generation through the cAMP/PKA signalling pathway. Mg2+ inhibits osteoclast generation by inhibiting PGE2 production
Paper: Research progress on osteoclast regulation by biodegradable magnesium and its mechanism. Wangwei Zhu, et al. Regen Biomater. 2025;12(NA). PMC12092085, F8
Pathway figure: PTH reduces the binding of RANKL to OPG by inhibiting the secretion of OPG from osteoblasts and acting on the cAMP-PKA-CREB and PP1/PP2A-CRTC3 pathways
